Menaquinone biosynthesis in Shigella boydii serotype 18 (strain CDC 3083-94 / BS512)

Class: Quinol/quinone metabolism

Member: o-succinylbenzoate synthase, gene menC (SbBS512_E2640), UniProt B2TW47, EC 4.2.1.113
  (1R,6R)-6-hydroxy-2-succinyl-cyclohexa-2,4-diene-1-carboxylate = 2-succinylbenzoate + H2O [RHEA:10196]
  Cofactors: a divalent metal cation
  Function: Converts 2-succinyl-6-hydroxy-2,4-cyclohexadiene-1-carboxylate (SHCHC) to 2-succinylbenzoate (OSB).
  Evidence for the pathway: by sequence model
Member: 2-succinyl-5-enolpyruvyl-6-hydroxy-3-cyclohexene-1-carboxylate synthase, gene menD (SbBS512_E2643), UniProt B2TW50, EC 2.2.1.9
  isochorismate + 2-oxoglutarate + H(+) = 5-enolpyruvoyl-6-hydroxy-2-succinyl-cyclohex-3-ene-1-carboxylate + CO2 [RHEA:25593]
  Cofactors: Mg(2+), Mn(2+), thiamine diphosphate
  Function: Catalyzes the thiamine diphosphate-dependent decarboxylation of 2-oxoglutarate and the subsequent addition of the resulting succinic semialdehyde-thiamine pyrophosphate anion to isochorismate to yield 2-succinyl-5-enolpyruvyl-6-hydroxy-3-cyclohexene-1-carboxylate (SEPHCHC).
  Evidence for the pathway: by sequence model
Member: 2-succinyl-6-hydroxy-2,4-cyclohexadiene-1-carboxylate synthase, gene menH (SbBS512_E2642), UniProt B2TW49, EC 4.2.99.20
  5-enolpyruvoyl-6-hydroxy-2-succinyl-cyclohex-3-ene-1-carboxylate = (1R,6R)-6-hydroxy-2-succinyl-cyclohexa-2,4-diene-1-carboxylate + pyruvate [RHEA:25597]
  Evidence for the pathway: by sequence model

Sub-pathway: menaquinol from 1,4-dihydroxy-2-naphthoate
Step 2 of 2: Ubiquinone/menaquinone biosynthesis C-methyltransferase UbiE, gene ubiE (SbBS512_E4305), UniProt B2TVI4, EC 2.1.1.163, 2.1.1.201
  a 2-demethylmenaquinol + S-adenosyl-L-methionine = a menaquinol + S-adenosyl-L-homocysteine + H(+) [RHEA:42640]
  a 2-methoxy-6-(all-trans-polyprenyl)benzene-1,4-diol + S-adenosyl-L-methionine = a 5-methoxy-2-methyl-3-(all-trans-polyprenyl)benzene-1,4-diol + S-adenosyl-L-homocysteine + H(+) [RHEA:28286]
  Function: Methyltransferase required for the conversion of demethylmenaquinol (DMKH2) to menaquinol (MKH2) and the conversion of 2-polyprenyl-6-methoxy-1,4-benzoquinol (DDMQH2) to 2-polyprenyl-3-methyl-6-methoxy-1,4-benzoquinol (DMQH2).
  Evidence for the pathway: by sequence model
